(S)-Malic acid = Fumaric acid + H2O ( Citrate cycle )

Organism: Homo sapiens
Source: INOH (Pathway Commons 12) MI0020679

Steps:

1. Lyase process
Inputs: (S)-Malic acid
Outputs: Fumaric acid + H2O
Reversible.
Takes place in: cell
Catalyst: FH
Follows, from another pathway: NAD+ + (S)-Malic acid = NADH + Oxaloacetic acid ( Citrate cycle ); Succinic acid + Ubiquinone = Fumaric acid + Ubiquinol ( Citrate cycle )

Genes (1): FH